Viridiplantae: enzymatic reactions outside pathways, EC 2.8

Source: PlantCyc

Reactions:
- 4,5-secobiotin <=> 2 H+ + biotin (EC 2.8.1.6; RXN-5985)
   enzyme: biotin synthase [Arabidopsis thaliana], encoded by bio2 (AT2G43360)
- 24-epibrassinolide + 3'-phosphoadenylyl-sulfate => a 24-epibrassinolide sulfate + adenosine 3',5'-bisphosphate (EC 2.8.2; RXN-10878)
   enzyme: 24-epibrassinolide sulfotransferase [Arabidopsis thaliana], encoded by AT2G14920; evidence: PMID 15167709, 17039368. Note: The ST4a protein is a member of the SULT203 family of sulfotransferases. Though it was tested against a broad range of substrates including phenolic acids, desulfoglucosinolates and several types of plant hormones, this enzyme specifically acted on brassinosteroids in in vitro assays. In particular, ST4a works on active brassinosteroids including castasterone, brassinolide, and (22R,23R)-28-homobrassinosteroids but not on related mammalian hydroxysteroids or estrogens. The C22-hydroxyl group seems like a likely target for the sulfate addition (as depicted in two reactions for this enzyme), but the exact site of modification has not been identified. Transcript analyses indicate that the ST4a gene is expressed primarily in roots, and that its expression can be repressed by cytokinin, indicating an opportunity for hormone crosstalk, but the biological relevance of this finding has not been explored. Two similar proteins, ST4b (At1g13420) and St4c (At1g13430) were also tested but showed no in vitro activity with brassinosteroids. The biological function of this enzyme has not yet been deduced. Given its relative specificity for active brassinosteroids, it is likely to act in the regulation of this important phytohormone. However, sulfated brassinosteorids have not yet been conclusively detected in vivo in plants. There is some indirect evidence for their existence, but the biological activity of these compounds remains to be determined.
- an 11-hydroxyjasmonate + 3'-phosphoadenylyl-sulfate => adenosine 3',5'-bisphosphate + an 11-hydroxyjasmonate sulfate + H+ (EC 2.8.2.39; RXN-10453)
   enzyme: 11-hydroxyjasmonate sulfotransferase [Arabidopsis thaliana], encoded by AT5G07010; evidence: PMID 12637544, 17995915. Note: ST2A is a a sulfotransferase that specifically acts on 11- and 12-hydroxyjasmonic acid. In vitro, the enzyme binds 12-OHJA more tightly than 11-OHJA, and it has Vmax of 37.5 pkatal/mg of protein for 12-OHJA. JA does not appear to competitively inhibit this enzyme during in vitro assays. The specific stereochemical preferences of this enzyme, e.g. for cis-12-hydroxyjasmonate vs. trans-12-hydroxyjasmonate have not been tested in vitro or in vivo. Although 11-hydroxyjasmonate sulfate has not yet been detected as an endogenous jasmonate in Arabidopsis thaliana, the substrate, an 11-hydroxyjasmonate, has been identified as a naturally occurring compound in this species. The biological relevance of the hydroxyjasmonate sulfates has not been determined, and the activity of of these compounds may differ between plant species. Experiments in tomato suggest that this class of compounds is inactive because, unlike methyl JA, 12-hydroxyjasmonate sulfate does not inhibit germination or root elongation in tomato seedlings. Analyses of ST2A transcript levels in Arabidopsis thaliana indicate that this enzyme may participate in a feedforward loop that promotes hydroxyjasmonate production. 12-OPDA, JA, methyl JA and JA-isoleucine all increase ST2A transcript levels, as does the pathway precursor, 12-hydroxyjasmonate sulfate.
- 2-oxo-3-sulfanylpropanoate + a reduced thioredoxin => pyruvate + hydrogen sulfide + an oxidized thioredoxin (EC 2.8.1.2; MERCAPYSTRANS-RXN)
   enzyme: 3-mercaptopyruvate sulfurtransferase [Arabidopsis thaliana], encoded by AT1G79230; evidence: PMID 12482606, 12721843. Note: The ST1 enzyme has two rhodanese domains and can use two substrates, 3-mercaptopyruvate and thiosulfate, in vitro. In general, the enzymatic activity (kcat) is higher with 3-mercaptopyruvate, but the Km is lower for thiosulfate [PMID 12437129, 10601861]. Additional enzymatic activity assays indicate that this protein is most likely acting on 3-mercaptopyruvate because it has much higher activity in vitro with this substrate (Kcat/Km = 14.6) than with thiosulfate (Kcat/Km = 4.3). Notably, there is no evidence that ST1 levels or activity are induced by cyanide and there is no experimental support for the role of ST1 in cyanide detoxification to date.
   enzyme: 3-mercaptopyruvate sulfurtransferase [Arabidopsis thaliana], encoded by AT1G16460
- (22R,23R)-28-homocastasterone + 3'-phosphoadenylyl-sulfate => a (22R,23R)-28-homocastasterone sulfate + adenosine 3',5'-bisphosphate (EC 2.8.2; RXN-10873)
   enzyme: (22R,23R)-28-homocastasterone-O-sulfotransferase [Arabidopsis thaliana], encoded by AT2G14920; evidence: PMID 15167709, 17039368. Note: The ST4a protein is a member of the SULT203 family of sulfotransferases. Though it was tested against a broad range of substrates including phenolic acids, desulfoglucosinolates and several types of plant hormones, this enzyme specifically acted on brassinosteroids in in vitro assays. In particular, ST4a works on active brassinosteroids including castasterone, brassinolide, and (22R,23R)-28-homobrassinosteroids but not on related mammalian hydroxysteroids or estrogens. The C22-hydroxyl group seems like a likely target for the sulfate addition (as depicted in two reactions for this enzyme), but the exact site of modification has not been identified. Transcript analyses indicate that the ST4a gene is expressed primarily in roots, and that its expression can be repressed by cytokinin, indicating an opportunity for hormone crosstalk, but the biological relevance of this finding has not been explored. Two similar proteins, ST4b (At1g13420) and St4c (At1g13430) were also tested but showed no in vitro activity with brassinosteroids. The biological function of this enzyme has not yet been deduced. Given its relative specificity for active brassinosteroids, it is likely to act in the regulation of this important phytohormone. However, sulfated brassinosteorids have not yet been conclusively detected in vivo in plants. There is some indirect evidence for their existence, but the biological activity of these compounds remains to be determined.
- 24-epicathasterone + 3'-phosphoadenylyl-sulfate => adenosine 3',5'-bisphosphate + a 24-epicathasterone sulfate (EC 2.8.2; RXN-10879)
   enzyme: 24-epicathasterone sulfotransferase [Arabidopsis thaliana], encoded by AT2G03760; evidence: PMID 15167709, 17039368. Note: The ST1 protein is a member of the SULT202 family of sulfotransferases. This enzyme can act on a number of brassinosteroids, as well as mammalian hydroxysteroids and estrogens in in vitro assays, but shows a preference for 24-epicathasterone and 6-deoxo-24-epicathasterone. Studies using the synthetic substrates (22S,23S)-28-homocastasterone and 28-homobrassinolide indicate that the relative orientation of the groups attached at positions 22, 23, and 28 helps to determine substrate preference. The C22-hydroxyl group seems like a likely target for the sulfate addition and the C3 hydroxylgroup has also been mentioned as possible target, but the exact site of modification has not been identified. Transcript analyses indicate that the ST1 gene is expressed in the aerial parts of seedlings and that its expression can be up-regulated in response to methyl jasmonate and salicylic acid. The biological function of this enzyme has not yet been deduced and sulfated brassinosteorids have not yet been conclusively detected in vivo in plants. There is some indirect evidence for their existence, but the biological activity of these compounds remains to be determined.
- 28-homobrassinolide + 3'-phosphoadenylyl-sulfate => a (22R,23R)-28-homobrassinolide sulfate + adenosine 3',5'-bisphosphate (EC 2.8.2; RXN-10868)
   enzyme: (22R,23R)-28-homobrassinolide-O-sulfotransferase [Arabidopsis thaliana], encoded by AT2G14920; evidence: PMID 15167709, 17039368. Note: The ST4a protein is a member of the SULT203 family of sulfotransferases. Though it was tested against a broad range of substrates including phenolic acids, desulfoglucosinolates and several types of plant hormones, this enzyme specifically acted on brassinosteroids in in vitro assays. In particular, ST4a works on active brassinosteroids including castasterone, brassinolide, and (22R,23R)-28-homobrassinosteroids but not on related mammalian hydroxysteroids or estrogens. The C22-hydroxyl group seems like a likely target for the sulfate addition (as depicted in two reactions for this enzyme), but the exact site of modification has not been identified. Transcript analyses indicate that the ST4a gene is expressed primarily in roots, and that its expression can be repressed by cytokinin, indicating an opportunity for hormone crosstalk, but the biological relevance of this finding has not been explored. Two similar proteins, ST4b (At1g13420) and St4c (At1g13430) were also tested but showed no in vitro activity with brassinosteroids. The biological function of this enzyme has not yet been deduced. Given its relative specificity for active brassinosteroids, it is likely to act in the regulation of this important phytohormone. However, sulfated brassinosteorids have not yet been conclusively detected in vivo in plants. There is some indirect evidence for their existence, but the biological activity of these compounds remains to be determined.
- 24-epicathasterone + 3'-phosphoadenylyl-sulfate => H+ + 24-epicathasterone-22-O-sulfate + adenosine 3',5'-bisphosphate (EC 2.8.2; RXN-10880)
   enzyme: 24-epicathasterone-22-O-sulfotransferase [Arabidopsis thaliana], encoded by AT2G03760; evidence: PMID 15167709, 17039368. Note: The ST1 protein is a member of the SULT202 family of sulfotransferases. This enzyme can act on a number of brassinosteroids, as well as mammalian hydroxysteroids and estrogens in in vitro assays, but shows a preference for 24-epicathasterone and 6-deoxo-24-epicathasterone. Studies using the synthetic substrates (22S,23S)-28-homocastasterone and 28-homobrassinolide indicate that the relative orientation of the groups attached at positions 22, 23, and 28 helps to determine substrate preference. The C22-hydroxyl group seems like a likely target for the sulfate addition and the C3 hydroxylgroup has also been mentioned as possible target, but the exact site of modification has not been identified. Transcript analyses indicate that the ST1 gene is expressed in the aerial parts of seedlings and that its expression can be up-regulated in response to methyl jasmonate and salicylic acid. The biological function of this enzyme has not yet been deduced and sulfated brassinosteorids have not yet been conclusively detected in vivo in plants. There is some indirect evidence for their existence, but the biological activity of these compounds remains to be determined.
- 28-homobrassinolide + 3'-phosphoadenylyl-sulfate => H+ + (22R,23R)-28-homobrassinolide 22-sulfate + adenosine 3',5'-bisphosphate (EC 2.8.2; RXN-10869)
   enzyme: (22R,23R)-28-homobrassinolide-22-O-sulfotransferase [Arabidopsis thaliana], encoded by AT2G14920; evidence: PMID 15167709, 17039368. Note: The ST4a protein is a member of the SULT203 family of sulfotransferases. Though it was tested against a broad range of substrates including phenolic acids, desulfoglucosinolates and several types of plant hormones, this enzyme specifically acted on brassinosteroids in in vitro assays. In particular, ST4a works on active brassinosteroids including castasterone, brassinolide, and (22R,23R)-28-homobrassinosteroids but not on related mammalian hydroxysteroids or estrogens. The C22-hydroxyl group seems like a likely target for the sulfate addition (as depicted in two reactions for this enzyme), but the exact site of modification has not been identified. Transcript analyses indicate that the ST4a gene is expressed primarily in roots, and that its expression can be repressed by cytokinin, indicating an opportunity for hormone crosstalk, but the biological relevance of this finding has not been explored. Two similar proteins, ST4b (At1g13420) and St4c (At1g13430) were also tested but showed no in vitro activity with brassinosteroids. The biological function of this enzyme has not yet been deduced. Given its relative specificity for active brassinosteroids, it is likely to act in the regulation of this important phytohormone. However, sulfated brassinosteorids have not yet been conclusively detected in vivo in plants. There is some indirect evidence for their existence, but the biological activity of these compounds remains to be determined.
- a sulfurated [sulfur carrier] + dethiobiotin <=> an unsulfurated [sulfur carrier] + 4,5-secobiotin (EC 2.8.1.6; RXN-5984)
   enzyme: biotin synthase [Arabidopsis thaliana], encoded by bio2 (AT2G43360)
- (22R,23R)-28-homocastasterone + 3'-phosphoadenylyl-sulfate => H+ + (22R,23R)-28-homocastasterone 22-O-sulfate + adenosine 3',5'-bisphosphate (EC 2.8.2; RXN-10874)
   enzyme: (22R,23R)-28-homocastasterone-22-O-sulfotransferase [Arabidopsis thaliana], encoded by AT2G14920; evidence: PMID 15167709, 17039368. Note: The ST4a protein is a member of the SULT203 family of sulfotransferases. Though it was tested against a broad range of substrates including phenolic acids, desulfoglucosinolates and several types of plant hormones, this enzyme specifically acted on brassinosteroids in in vitro assays. In particular, ST4a works on active brassinosteroids including castasterone, brassinolide, and (22R,23R)-28-homobrassinosteroids but not on related mammalian hydroxysteroids or estrogens. The C22-hydroxyl group seems like a likely target for the sulfate addition (as depicted in two reactions for this enzyme), but the exact site of modification has not been identified. Transcript analyses indicate that the ST4a gene is expressed primarily in roots, and that its expression can be repressed by cytokinin, indicating an opportunity for hormone crosstalk, but the biological relevance of this finding has not been explored. Two similar proteins, ST4b (At1g13420) and St4c (At1g13430) were also tested but showed no in vitro activity with brassinosteroids. The biological function of this enzyme has not yet been deduced. Given its relative specificity for active brassinosteroids, it is likely to act in the regulation of this important phytohormone. However, sulfated brassinosteorids have not yet been conclusively detected in vivo in plants. There is some indirect evidence for their existence, but the biological activity of these compounds remains to be determined.
- 2 S-adenosyl-L-methionine + a sulfurated [sulfur carrier] + dethiobiotin + 2 reduced [2Fe-2S] ferredoxin => an unsulfurated [sulfur carrier] + biotin + 2 5'-deoxyadenosine + 2 L-methionine + 2 oxidized [2Fe-2S] ferredoxin (EC 2.8.1.6; 2.8.1.6-RXN)
   enzyme: biotin synthase [Arabidopsis thaliana], encoded by bio2 (AT2G43360)
